MNXR120692: reaction in the MetaNetX namespace

Reaction: (S)-beta-hydroxy-L-tryptophan + O2 = (R)-N-formyl-beta-hydroxy-L-kynurenine
Mass and charge balanced.
EC numbers: 1.13.11

The same reaction in each source database:
- MetaCyc RXN-17149: (S)-beta-hydroxy-L-tryptophan + dioxygen => (R)-N-formyl-beta-hydroxy-L-kynurenine
- ModelSEED rxn47311: O2 + (S)-beta-hydroxy-L-tryptophan = (R)-N-formyl-beta-hydroxy-L-kynurenine
